Proposed metabolic pathway of fipronil in the rat
Identification of fipronil metabolites by time-of-flight mass spectrometry for application in a human exposure study. Rebecca L. McMahen, et al. Environ Int. ;78:16-23. PMC5247556, F1

Proposed metabolic pathway of fipronil in the rat. M4 and M7 are proposed structures based on MS data, isotope distributions, and exact mass. M1, M2, M3, M5, and M6 were identified in rat urine. Unobserved metabolites labeled (UM) were not identified but are likely intermediates.
